L-methionine biosynthesis via salvage pathway in Aeropyrum pernix (strain ATCC 700893 / DSM 11879 / JCM 9820 / NBRC 100138 / K1)

Class: Amino-acid biosynthesis

Sub-pathway: S-methyl-5-thio-alpha-D-ribose 1-phosphate from S-methyl-5'-thioadenosine (phosphorylase route)
Step 1 of 1: S-methyl-5'-thioadenosine phosphorylase, gene mtnP (APE_1885), UniProt Q9YAQ8, EC 2.4.2.28
  S-methyl-5'-thioadenosine + phosphate = 5-(methylsulfanyl)-alpha-D-ribose 1-phosphate + adenine [RHEA:11852]
  Function: Catalyzes the reversible phosphorylation of S-methyl-5'-thioadenosine (MTA) to adenine and 5-methylthioribose-1-phosphate. Involved in the breakdown of MTA, a major by-product of polyamine biosynthesis. Responsible for the first step in the methionine salvage pathway after MTA has been generated from S-adenosylmethionine. Has broad substrate specificity with 6-aminopurine nucleosides as preferred substrates.
  Evidence for the pathway: by sequence model
